Organism: Salmonella paratyphi C (strain RKS4594)

Member: Phosphatidylglycerol--prolipoprotein diacylglyceryl transferase, gene lgt (SPC_3060), UniProt C0PXJ0, EC 2.5.1.145
  L-cysteinyl-[prolipoprotein] + a 1,2-diacyl-sn-glycero-3-phospho-(1'-sn-glycerol) = an S-1,2-diacyl-sn-glyceryl-L-cysteinyl-[prolipoprotein] + sn-glycerol 1-phosphate + H(+) [RHEA:56712]
  Location: Cell inner membrane; Multi-pass membrane protein
  Evidence for the pathway: by sequence model

Pathway: lipoprotein biosynthesis (diacylglyceryl transfer) (protein modification) in Salmonella paratyphi C (strain RKS4594).
